Organism: Pectobacterium carotovorum subsp. carotovorum (strain PC1)

Member: Anhydro-N-acetylmuramic acid kinase, gene anmK (PC1_2380), UniProt C6DK28, EC 2.7.1.170
  1,6-anhydro-N-acetyl-beta-muramate + ATP + H2O = N-acetyl-D-muramate 6-phosphate + ADP + H(+) [RHEA:24952]
  Evidence for the pathway: by sequence model

Pathway: 1,6-anhydro-N-acetylmuramate degradation (amino-sugar metabolism) in Pectobacterium carotovorum subsp. carotovorum (strain PC1).
